multifunctional acyl-CoA thioesterase I and protease I and lysophospholipase L1 (Acyl-CoA thioesterase I, tesA, UniProt P0ADA1)

Organism: Escherichia coli K-12
EC: 3.1.2.-; 3.1.1.5
Copies in the complex: 4

Function
Involved in hydrolase activity. Hydrolyzes only long chain acyl thioesters (C12-C18). Specificity similar to chymotrypsin.

Reactions catalysed
Water + a palmitoleoyl-[acp]  => a holo-[acyl-carrier protein] + Hydrogen Ion + Palmitoleic acid
 a cis-vaccenoyl-[acp] + Water => Hydrogen Ion + a holo-[acyl-carrier protein] + cis-Vaccenic acid